SMARCD1 (SWI/SNF related, matrix associated, actin dependent regulator of chromatin, subfamily d, member 1)
Signalling relations curated in SPIKE. Organism: Homo sapiens.

- Member of: SWI/SNF (complex)
- Upstream: ATM regulates (effect not stated) SMARCD1 by phosphorylation
- Interacts with: USHBP1 (IP) [PMID 16189514, 16713569]; ESR1 [PMID 12917342]; ATP6V0D1 (IP) [PMID 16713569]; ACTL6A (Y2H) [PMID 17145710]; SMARCC2 (IP) [PMID 12917342, 16713569]; LDOC1 (IP) [PMID 16189514]; ARID1A (Y2H) [PMID 17145710]; CALCOCO2 (Y2H) [PMID 16189514, 17145710]; RELB (Y2H) [PMID 14743216, 17145710]; PRPF40A (IP) [PMID 16713569]; GRB2 [PMID 17474147]; BFAR [PMID 12917342]; DBP [PMID 15140983]; PGR [PMID 12917342]; SMARCA4 (Y2H) [PMID 12917342, 17145710]; SMARCC1 [PMID 12917342]; FOS (IP) [PMID 16189514]; CCDC85B (Y2H) [PMID 16189514]; NR3C1 (IP) [PMID 16189514]; KRT15 (IP) [PMID 16189514]